Reaction: (R)-2-Hydroxyglutarate <=> 2-Oxoglutarate
KEGG reaction R13036

## Equation
(R)-2-Hydroxyglutarate <=> 2-Oxoglutarate

## Compounds
* 2-Oxoglutarate (C00026, C5H6O5)
* (R)-2-Hydroxyglutarate (C01087, C5H8O5)

## Substrate-product pairs
* 2-Oxoglutarate / (R)-2-Hydroxyglutarate (RC00031)

## Pathways
* Lysine degradation (map00310)
* Metabolic pathways (map01100)
* Microbial metabolism in diverse environments (map01120)

## Modules
* Lysine degradation, bacteria, L-lysine => D-lysine => succinate (M00960)

## Enzymes
* (EC 1.1.-.-)

## Orthologs
* (R)-2-hydroxyglutarate dehydrogenase (ydiJ, K26063): E. coli ydiJ

## Comment
* unclear reaction
* (R)-2-hydroxyglutarate dehydrogenase

## References
* Thompson MG et al. Massively Parallel Fitness Profiling Reveals Multiple Novel Enzymes in Pseudomonas putida Lysine Metabolism. mBio 10:e02577-18 (2019) PMID:31064836
